Source: MetaCyc pathway diagram

Processes:
1. 2-oxoglutarate + H2O + acetyl-CoA <=> (2R)-homocitrate + coenzyme A + H+
   catalysed by: NifV; homocitrate synthase; homocitrate synthase [nuclear lumen]; Hcs (inhibited by arg, S-(2-aminoethyl)-L-cysteine, lys); AksA
2. (2R)-homocitrate => H2O + cis-homoaconitate
   catalysed by: methanogen homoaconitase (HacA, HacB); homoaconitase
3. cis-homoaconitate + H2O => (1R,2S)-homoisocitrate
   catalysed by: methanogen homoaconitase (HacA, HacB) (inhibited by trans-homoaconitate, (2S)-homocitrate); homoaconitase (LysU, LysT); homoaconitase
4. (1R,2S)-homoisocitrate + NAD+ => 2-oxoadipate + CO2 + NADH
   catalysed by: homoisocitrate dehydrogenase; AksF; homo-isocitrate dehydrogenase
5. 2-oxoadipate + glu <=> L-2-aminoadipate + 2-oxoglutarate
   catalysed by: LysN; kynurenine/alpha-aminoadipate aminotransferase; α-aminoadipate aminotransferase
6. a [2-aminoadipate carrier protein]-C-terminal-L-glutamyl-γ-L-lysine + H2O <=> a [2-aminoadipate carrier protein]-L-glutamate + lys
   catalysed by: LysK
7. ATP + L-2-aminoadipate + a [2-aminoadipate carrier protein]-L-glutamate => a [2-aminoadipate carrier protein]-L-2-aminoadipate + ADP + phosphate + H+
   catalysed by: LysX
8. a [2-aminoadipate carrier protein]-L-2-aminoadipate + ATP => a [2-aminoadipate carrier protein]-C-terminal-L-glutamyl-γ-L-2-aminoadipate 6-phosphate + ADP
   catalysed by: LysZ
9. a [2-aminoadipate carrier protein]-C-terminal-L-glutamyl-γ-L-2-aminoadipate 6-phosphate + H+ + NADPH => a [2-aminoadipate carrier protein]-C-terminal-L-glutamyl-γ-L-2-aminoadipate semialdehyde + phosphate + NADP+
   catalysed by: LysY
10. a [2-aminoadipate carrier protein]-C-terminal-L-glutamyl-γ-L-2-aminoadipate semialdehyde + glu <=> a [2-aminoadipate carrier protein]-C-terminal-L-glutamyl-γ-L-lysine + 2-oxoglutarate
   catalysed by: LysJ

Pathway name: L-lysine biosynthesis V

Identifier: PWY-3081
